MSH Release-Inhibiting Hormone
Sus scrofa, Comparative Toxicogenomics Database, MeSH D009075

Effects on cell and tissue processes:
- [deoxynivalenol affects regulation of metabolic process] which results in decreased abundance of MSH Release-Inhibiting Hormone, in Serum (PMID 35307453)
